Coping With Stress: The Mitokine GDF-15 as a Biomarker of COVID-19 Severity
Coping With Stress: The Mitokine GDF-15 as a Biomarker of COVID-19 Severity. Darakhshan Sohail Ahmed, et al. Front Immunol. 2022;13:820350. PMC8888851, F1

Contribution of a GDF-15 signaling pathway in COVID-19 pathogenesis. Lungs infected with SARS-CoV-2 lead to tissue damage, hypoxia, and endothelialitis. Tobacco smoke, ultrafine particles, and air pollutants act as a co-stimulant in the direct release of GDF15 in the lung epithelial cells. The virus enters the host cell via ACE2 on type II pneumocytes causing the recruitment of leucocytes, hence, elevated innate immune response. SARS-COV-2 also causes direct endothelialitis after the destruction of the alveolar epithelia. The transmigration of leucocytes causes a massive release of proinflammatory cytokines IL-6, IL-8, TNF alpha, IP-10, IL-1beta, IFN gamma, GM-CSF, and Notch pathway. The hippo pathway favors IL-17 differentiation and the Wnt pathway inhibits Treg suppressor function mediated by GDF15 resulting in overwhelming immune system activation. Together with the formation of the syncytium, hyperactivation of immune response commenced leading to cytokine storm, hypercoagulation and elevated neutrophils-lymphocytes ratio critical in severe outcomes in patients affected with SARS-COV-2 especially with comorbidities. GDF, growth differentiation factor; IL, interleukin; ARDS, acute respiratory distress syndrome; ACE, angiotensin-converting enzyme; UFP, ultrafine particles; HF, heart failure; COPD, chronic obstructive pulmonary disease; CVD, cardiovascular diseases; CD, cluster differentiation; GM-CSF, granulocyte monocyte-colony stimulating factor; SARS-CoV-2, severe acute respiratory syndrome coronavirus 2; ESKD, end-stage kidney disease; IDA, iron-deficiency anemia; T reg, regulatory T cells; ICU, intensive care unit; NK cells, natural killer cells.

Text mining of the figure suggests these Homo sapiens genes: AIR, GDF15, COPD, ACE2, IFNG, NOTCH4, TH
